Reaction: Methylmuconolactone = 3-methyl-cis,cis-muconic acid
Not balanced or not checked.
Compounds:
- Methylmuconolactone (MNXM164915; sabiorkM:25328), C7H8O2, charge 0, SMILES CC1=CC=CCOC1=O
- 3-methyl-cis,cis-muconic acid (MNXM4989; chebi:28958), C7H8O4, charge 0, SMILES CC(/C=C\C(=O)O)=C/C(=O)O

The same reaction in each source database:
- SABIO-RK: 3-Methyl-cis,cis-hexadienedioate = Methylmuconolactone

Names: muconate cycloisomerase
EC numbers: 5.5.1.1 (muconate cycloisomerase)
Source identifiers: SABIO-RK 10402
MetaNetX MNXR129686
